Pathway figure: Transforming growth factorB signaling as a therapeutic approach to treating colorectal cancer
Paper: Regulation of transforming growth factor-β signaling as a therapeutic approach to treating colorectal cancer. Jana Maslankova, et al. World J Gastroenterol. 2022 Sep 7;28(33):4744-4761. PMC9476856, F5

Caption: Inhibition strategies of transforming growth factor-β signaling pathway and miRNAs targets for colorectal cancer treatment. TGF: Transforming growth factor; SMAD: Small mothers against decapentaplegic homolog.
